Curated chemical-gene interactions, Comparative Toxicogenomics Database
Organism: Salmo salar

Effects on cell and tissue processes:
- [Glyphosate results in decreased regulation of cellular metabolic process] which results in increased abundance of the compound, in Hepatocytes (PMID 35429611)
- [[Chlorpyrifos co-treated with Arachidonic Acid] affects unsaturated fatty acid biosynthetic process] which results in decreased abundance of the compound, in Hepatocytes (PMID 31536758)
- [[Chlorpyrifos co-treated with Eicosapentaenoic Acid] affects unsaturated fatty acid biosynthetic process] which results in decreased abundance of the compound, in Hepatocytes (PMID 31536758)
- [[Chlorpyrifos co-treated with Eicosapentaenoic Acid co-treated with Arachidonic Acid] affects unsaturated fatty acid biosynthetic process] which results in decreased abundance of the compound, in Hepatocytes (PMID 31536758)
- [Chlorpyrifos results in decreased unsaturated fatty acid biosynthetic process] which results in decreased abundance of the compound, in Hepatocytes (PMID 31536758)

Compound: stearidonic acid (MeSH C062895)
